Minocycline
Homo sapiens, Comparative Toxicogenomics Database, MeSH D008911

Minocycline results in decreased expression of protein:
- CCL2, CCL3, CCL4, CCL5, CXCL8, VEGFA (PMID 20116850)
- MMP2 (PMID 14508231)

Minocycline affects the expression of mRNA:
- HLA-A, HLA-B, HLA-F, MR1 (PMID 25811541)

Minocycline results in increased expression of mRNA:
- CDKN1B (PMID 21719015)
- CXCL8 (PMID 29594315)
- MMP13 (PMID 20338993)

Minocycline results in increased expression of protein:
- CDKN1B (PMID 21719015)
- EGLN1 (PMID 24292262)
- PRTN3 (PMID 12900849)

Minocycline results in decreased activity of protein:
- CASP3 (PMID 17872917)

Minocycline results in increased degradation of protein:
- HIF1A (PMID 24292262)

Minocycline results in decreased expression of protein modified form:
- IL6R (PMID 20116850)

Minocycline results in decreased phosphorylation of protein:
- MAPK8 (PMID 17872917)

Interactions in context:
- Minocycline inhibits the reaction [Copper results in increased expression of BACE1 mRNA] (PMID 18583042)
- [Minocycline co-treated with Hydrogen Peroxide co-treated with TGFB2 protein] results in increased expression of BCL2 mRNA (PMID 20606027)
- [Minocycline co-treated with Hydrogen Peroxide co-treated with TGFB2] results in increased expression of BCL2 protein (PMID 20606027)
- [[Minocycline promotes the reaction [HIF1A protein binds to VHL protein]] co-treated with [Minocycline results in increased expression of EGLN1 protein]] inhibits the reaction [Oxygen deficiency results in increased stability of HIF1A protein] (PMID 24292262)
- [[Minocycline promotes the reaction [HIF1A protein binds to VHL protein]] co-treated with [Minocycline results in increased expression of EGLN1 protein]] results in increased degradation of HIF1A protein (PMID 24292262)
- Minocycline inhibits the reaction [Oxygen deficiency results in increased stability of HIF1A protein] (PMID 24292262)
- Minocycline promotes the reaction [HIF1A protein binds to VHL protein] (PMID 24292262)
- [Minocycline co-treated with Ionomycin co-treated with Tetradecanoylphorbol Acetate] results in decreased expression of IFNG mRNA (PMID 29594315)
- [Minocycline co-treated with Ionomycin co-treated with Tetradecanoylphorbol Acetate] results in decreased expression of IL2 mRNA (PMID 29594315)
- Minocycline results in decreased phosphorylation of and results in decreased activity of and results in decreased expression of JUN protein (PMID 17872917)
- Minocycline inhibits the reaction [Oxygen deficiency results in increased expression of MMP2 mRNA] (PMID 24292262)
- Minocycline inhibits the reaction [SLC22A6 protein results in increased uptake of Anions] (PMID 11855680)
- Minocycline inhibits the reaction [SLC22A7 protein results in increased uptake of Anions] (PMID 11855680)
- Minocycline inhibits the reaction [Oxygen deficiency results in increased expression of SLC2A1 mRNA] (PMID 24292262)
- [Minocycline co-treated with Hydrogen Peroxide co-treated with TGFB2] results in increased expression of XIAP mRNA (PMID 20606027)
- [Minocycline co-treated with Hydrogen Peroxide co-treated with TGFB2] results in increased expression of XIAP protein (PMID 20606027)
- Minocycline inhibits the reaction [Oxygen deficiency results in increased expression of VEGFC mRNA] (PMID 24292262)
- Minocycline inhibits the reaction [Oxygen deficiency results in increased expression of VEGFD mRNA] (PMID 24292262)

Effects on cell and tissue processes:
- Minocycline results in decreased apoptotic process, in Cell Line, Tumor (PMID 17872917)
- 3-methyladenine inhibits the reaction [Minocycline results in increased autophagy], in Nervous System, Cell Line, Tumor (PMID 21079420)
- Minocycline results in increased autophagy, in Nervous System, Cell Line, Tumor (PMID 21079420)
- [Minocycline co-treated with 3-methyladenine] results in increased cell death, in Nervous System, Cell Line, Tumor (PMID 21079420)
- Minocycline inhibits the reaction [Staurosporine results in increased cell death], in Nervous System, Cell Line, Tumor (PMID 15964487)
- Minocycline results in decreased cell death, in Leukocytes, Cell Line, Tumor (PMID 2326552)
- Minocycline results in decreased cell population proliferation, in Aorta, Myocytes, Smooth Muscle (PMID 14508231)
- Minocycline results in decreased cell population proliferation, in Aorta, Muscle, Smooth, Cells, Cultured (PMID 21719015)
- [Minocycline results in increased negative regulation of mitotic cell cycle] which results in increased G1 phase, in Aorta, Muscle, Smooth, Cells, Cultured (PMID 21719015)
- Minocycline results in decreased MAPK cascade, in Cell Line, Tumor (PMID 17872917)
- Minocycline results in increased negative regulation of mitotic cell cycle, in Aorta, Muscle, Smooth, Cells, Cultured (PMID 21719015)
- Minocycline inhibits the reaction [Oxygen deficiency affects positive regulation of hypoxia-inducible factor-1alpha signaling pathway], in Lung, Cell Line, Tumor (PMID 24292262)
- Minocycline inhibits the reaction [Oxygen deficiency affects positive regulation of vasculogenesis], in Human Umbilical Vein Endothelial Cells (PMID 24292262)
